Organism: Brucella melitensis biotype 2 (strain ATCC 23457)

Member: Phospho-N-acetylmuramoyl-pentapeptide-transferase, gene mraY (BMEA_A1482), UniProt C0RE73, EC 2.7.8.13
  UDP-N-acetyl-alpha-D-muramoyl-L-alanyl-gamma-D-glutamyl-meso-2,6-diaminopimeloyl-D-alanyl-D-alanine + di-trans,octa-cis-undecaprenyl phosphate = di-trans,octa-cis-undecaprenyl diphospho-N-acetyl-alpha-D-muramoyl-L-alanyl-D-glutamyl-meso-2,6-diaminopimeloyl-D-alanyl-D-alanine + UMP [RHEA:28386]
  Cofactors: Mg(2+)
  Location: Cell inner membrane; Multi-pass membrane protein
  Function: Catalyzes the initial step of the lipid cycle reactions in the biosynthesis of the cell wall peptidoglycan: transfers peptidoglycan precursor phospho-MurNAc-pentapeptide from UDP-MurNAc-pentapeptide onto the lipid carrier undecaprenyl phosphate, yielding undecaprenyl-pyrophosphoryl-MurNAc-pentapeptide, known as lipid I.
  Evidence for the pathway: by sequence model
Member: UDP-N-acetylglucosamine 1-carboxyvinyltransferase, gene murA (BMEA_A0289), UniProt C0RGX7, EC 2.5.1.7
  phosphoenolpyruvate + UDP-N-acetyl-alpha-D-glucosamine = UDP-N-acetyl-3-O-(1-carboxyvinyl)-alpha-D-glucosamine + phosphate [RHEA:18681]
  Location: Cytoplasm
  Evidence for the pathway: by sequence model
Member: UDP-N-acetylenolpyruvoylglucosamine reductase, gene murB (BMEA_A1477), UniProt C0RE68, EC 1.3.1.98
  UDP-N-acetyl-alpha-D-muramate + NADP(+) = UDP-N-acetyl-3-O-(1-carboxyvinyl)-alpha-D-glucosamine + NADPH + H(+) [RHEA:12248]
  Cofactors: FAD
  Location: Cytoplasm
  Function: Cell wall formation.
  Evidence for the pathway: by sequence model
Member: UDP-N-acetylmuramate--L-alanine ligase, gene murC (BMEA_A1478), UniProt C0RE69, EC 6.3.2.8
  UDP-N-acetyl-alpha-D-muramate + L-alanine + ATP = UDP-N-acetyl-alpha-D-muramoyl-L-alanine + ADP + phosphate + H(+) [RHEA:23372]
  Location: Cytoplasm
  Evidence for the pathway: by sequence model
Member: UDP-N-acetylglucosamine--N-acetylmuramyl-(pentapeptide) pyrophosphoryl-undecaprenol N-acetylglucosamine transferase, gene murG (BMEA_A1479), UniProt C0RE70, EC 2.4.1.227
  di-trans,octa-cis-undecaprenyl diphospho-N-acetyl-alpha-D-muramoyl-L-alanyl-D-glutamyl-meso-2,6-diaminopimeloyl-D-alanyl-D-alanine + UDP-N-acetyl-alpha-D-glucosamine = di-trans,octa-cis-undecaprenyl diphospho-[N-acetyl-alpha-D-glucosaminyl-(1->4)]-N-acetyl-alpha-D-muramoyl-L-alanyl-D-glutamyl-meso-2,6-diaminopimeloyl-D-alanyl-D-alanine + UDP + H(+) [RHEA:31227]
  Location: Cell inner membrane; Peripheral membrane protein; Cytoplasmic side
  Evidence for the pathway: by sequence model
Member: Glutamate racemase, gene murI (BMEA_A1239), UniProt C0RJG2, EC 5.1.1.3
  L-glutamate = D-glutamate [RHEA:12813]
  Evidence for the pathway: by sequence model

Pathway: peptidoglycan biosynthesis (cell wall biogenesis) in Brucella melitensis biotype 2 (strain ATCC 23457).
